Development of PARP inhibitor combinations for castration resistant prostate cancer unselected for homologous recombination repair mutations
Development of PARP inhibitor combinations for castration resistant prostate cancer unselected for homologous recombination repair mutations. Taylor Ryan McFarland, et al. Am J Transl Res. 2021;13(7):7427-7439. PMC8340210, F2

A. Cells treated with Poly (ADP-ribose) polymerase 1 (PARP1) inhibitors (PARPi) have increased activation of the AKT survival pathway. Cederanib is able to decrease the translation of homologous recombination proteins through a hypoxia-dependent mechanism by inhibiting vascular endothelial growth factor receptor (VEGFR) and platelet derived growth factor receptor (PDFGFR) signaling. B. PARP1/2 have been shown to bind to pioneering transcription factors and change the chromatin landscape of cells to allow the androgen receptor (AR) to bind to prostate-cancer-specific enhancers.

Text mining of the figure suggests these Homo sapiens genes: FOXA1, PARP2, AR
